Data on one enzyme class from the literature (BRENDA) (part 2 of 3)
Variants in Arabidopsis thaliana: C357G (mutant enzyme does not confer Cd and Zn resistance to yeast) [Mills 2005]; AtHMA4 and a truncated form lacking the last 457 amino acids both confer Cd and Zn resistance to yeast [Mills 2005]; C17A (mutant, 36% decrease in Vmax) [Eren 2007]; C18A (mutant, 34% decrease in Vmax) [Eren 2007]; DELTAN-HMA2 (mutant, lacking the N-terminal first 75 amino acids, 56% decrease in Vmax) [Eren 2007]; E21A (mutant, 43% decrease in Vmax) [Eren 2007]; E21C (mutant, 60% decrease in Vmax) [Eren 2007]; S20A (mutant, shows Vmax similar to that of wild-type HMA2) [Eren 2007]; S20C (mutant, shows Vmax similar to that of wild-type HMA2) [Eren 2007]; C-MBD (HMA2 C-terminal metal binding domain) [Eren 2006]; DELTAC-HMA2 (mutant, lacking the 244 C-terminal amino acids) [Eren 2006]; DELTANC-HMA2 (mutant, lacking the N-terminal first 75 amino acids and the 244 C-terminal amino acids) [Eren 2006]; expression of mutant derivatives, with and without a C-terminal GFP tag, from the HMA2 promoter in transgenic hma2,hma4, Zn-deficient plants. The deletion mutant lacking the C-terminal 244 amino acids rescues most of the hma2,hma4 Zn-deficiency phenotypes with the exception of embryo or seed development. Root-to-shoot Cd translocation is fully rescued. The GFP-tagged derivative is partially mislocalized in the root pericycle cells in which it is expressed. Deletion derivatives lacking the C-terminal 121 and 21 amino acids rescue all phenotypes and localize normally. N-terminal domain mutants localize normally but fail to complement the hma2,hma4 phenotypes, overview [Wong 2009]; sensitivity of Saccharomyces cerevisiae to high concentrations of Zn2+ is altered by the expression of AtHMA1 lacking its N-terminal chloroplast-targeting signal. Construction of HMA knockout plants showing as more pronounced sensitivity in the presence of high Zn2+ concentrations, and increased accumulation of Zn in the chloroplast of T-DNA insertional mutants of AtHMA1 compared to the wild-type, overview. The Zn2+-sensitive phenotype of AtHMA1 knock-out plants is complemented by the expression of AtHMA1 under the control of its own promoter. No organ-specific differences in the Zn content of hma1-1 mutants [Kim 2009]; D149A (the mutant shows about 135% of wild type Zn2+-transporting activity) [Lekeux 2019]; D181A (the mutant shows wild type Zn2+-transporting activity) [Lekeux 2019]; D313A (the mutant shows about 130% of wild type Zn2+-transporting activity) [Lekeux 2019]; D688A (the mutant shows about 20% of wild type Zn2+-transporting activity) [Lekeux 2019]
Variants in Arabidopsis thaliana: E169A (the mutant shows about 25% of wild type Zn2+-transporting activity) [Lekeux 2019]; F177A (the mutant shows about 95% of wild type Zn2+-transporting activity) [Lekeux 2019]; F177L (the mutant shows about 40% of wild type Zn2+-transporting activity and reduced Cd2+-transporting activity (about 20%) compared to the wild type enzyme) [Lekeux 2019]; G360A (the mutant shows about 75% of wild type Zn2+-transporting activity) [Lekeux 2019]; K138A (the mutant shows about 110% of wild type Zn2+-transporting activity) [Lekeux 2019]; K667A (the mutant shows about 30% of wild type Zn2+-transporting activity) [Lekeux 2019]; N151A (the mutant shows about 70% of wild type Zn2+-transporting activity) [Lekeux 2019]; P366L (the mutant shows about 15% of wild type Zn2+-transporting activity) [Lekeux 2019]; V154A (the mutant shows about 60% of wild type Zn2+-transporting activity) [Lekeux 2019]; V154S (the mutant shows about 60% of wild type Zn2+-transporting activity) [Lekeux 2019]
Subunits in Arabidopsis thaliana: HMA1 contains poly-His motifs that are commonly found in Zn(II)-binding proteins, but lacks some amino acids that are typical for this class of transporters [Kim 2009]
pH optimum in Arabidopsis thaliana: 7.5 (ATPase activity assay) [Eren 2007, Eren 2006]
Temperature optimum in Arabidopsis thaliana: 30 °C (ATPase activity assay) [Eren 2007, Eren 2006]
Storage in Arabidopsis thaliana: -80°C, 100 mM Tris-HCl, pH 8.0, 150 mM NaCl, 1 mM Tris(2-carboxyethyl)phosphine hydrochoride [Eren 2007]
Cloning in Arabidopsis thaliana: identification of two independent mutant alleles for both genes, HMA2 and HMA4. The hma2-2 mutant is indistinguishable from the wild-type, whereas the hma4-1 and the double mutant hma2-2,hma4-1 accumulate approximately 2fold and 4fold less Zn, respectively, than the wild type. [Hussain 2004]; expression in Saccharomyces cerevisiae [Eren 2004]; the yeast expression vector pYES2/CT carrying Arabidopsis thaliana HMA2 containing a C-terminal Strep-tag is prepared, the HMA2 N-terminal metal binding domain is cloned into the pPRIBA1 vector for expression in Escherichia coli BL21DE3pLysS cells [Eren 2007]; Arabidopsis thaliana HMA2 and truncated forms of the protein are prepared using the bacterial expression vector pPRIBA1 and the yeast expression vector pYES2/CT [Eren 2006]; expression of wild-type HMA2 and mutant derivatives in transgenic hma2,hma4, Zn-deficient plants from the HMA2 promoter, quantitative realtime PCR expression analysis [Wong 2009]; HMA1 DNA and amino acid sequence determination and analysis, phylogenetic analysis, quantitative realtime RT-PCR expression analysis, expression in Saccharomyces cerevisiae [Kim 2009]
Purification in Arabidopsis thaliana: purification of the HMA2 N-terminal metal binding domain is performed using Strep-tag affinity chromatography, membranes from HMA2 expressing yeasts are prepared [Eren 2007]; membranes from yeast are prepared, purification of the HMA2 C-terminal metal binding domain is performed using a Strep-Tactin Superflow column [Eren 2006]
Natural substrates and products in Noccaea caerulescens: ATP + H2O + Cd2+/out -> ADP + phosphate + Cd2+/in [Parameswaran 2007]; ATP + H2O + Zn2+/out -> ADP + phosphate + Zn2+/in [Parameswaran 2007]; ATP + H2O + Cd2+[side 1] -> ADP + phosphate + Cd2+[side 2] [Mishra 2017]; ATP + H2O + Zn2+[side 1] -> ADP + phosphate + Zn2+[side 2] [Mishra 2017]
Substrates and products in Noccaea caerulescens: ATP + H2O + Zn2+/in -> ADP + phosphate + Zn2+/out [Leitenmaier 2011]
Metals and ions in Noccaea caerulescens: Cd2+ (activates at 0.00003 mM, the level of activation does not change much until a concentration of 0.001 mM) [Leitenmaier 2011]; Cu2+ (activates at 0.00003 mM) [Leitenmaier 2011]; Zn2+ (activates at 0.00003 mM, the level of activation does not change much until a concentration of 0.0003 mM) [Leitenmaier 2011]; Cd2+ (isoform HMA4 reaches maximal ATPase activity when all internal high-affinity Cd2+ binding sites are occupied) [Mishra 2017]
Activators (+) in Noccaea caerulescens: Cd2+ [Parameswaran 2007]; Zn2+ [Parameswaran 2007]
kcat in Noccaea caerulescens: 300 s-1 for ATP (in the presence of Zn2+ or Cd2+, in 0.6 M Tris, 2 M NaCl and 0.1 M MgCl2, pH 8.0, at 30°C) [Leitenmaier 2011]
Function in Noccaea caerulescens: physiological function (isoform HMA4 is mainly responsible for xylem loading of heavy metals for root to shoot transport) [Mishra 2017]
Expression in Noccaea caerulescens: up-regulated (in roots, isoform HMA4 is up-regulated in response to deficient Zn2+. In roots the isoform HMA4 expression is enhanced only in excess of metal (either Cd2+ orZn2+)) [Mishra 2017]
Localisation in Noccaea caerulescens: membrane [Parameswaran 2007]; plasma membrane [Mishra 2017]
Source tissue in Noccaea caerulescens: root [Parameswaran 2007, Leitenmaier 2011, Mishra 2017]; bundle sheath [Mishra 2017]; leaf vein [Mishra 2017]; shoot [Mishra 2017]
Subunits in Noccaea caerulescens: x * 60000, SDS-PAGE [Leitenmaier 2011]
Molecular weight in Noccaea caerulescens: 50000 Da (second subunit that contains the phosphorylation site, determined by SDS-PAGE and Western-blotting) [Parameswaran 2007]; 60000 Da (determined by SDS-PAGE and Western-blotting) [Parameswaran 2007]; 128000 Da (predicted protein size) [Parameswaran 2007]; 60000 Da (x * 60000, SDS-PAGE) [Leitenmaier 2011]; 60000-70000 Da (gel filtration) [Mishra 2017]
Temperature optimum in Noccaea caerulescens: 30 °C (ATPase activity assay) [Parameswaran 2007]; 42 °C [Leitenmaier 2011]
Purification in Noccaea caerulescens: isolated from roots, purified via metal affinity chromatography [Parameswaran 2007]; Ni-IDA metal affinity column chromatography, gel filtration [Leitenmaier 2011]; Zn2+ affinity column chromatography [Mishra 2017]
Natural substrates and products in Homarus americanus: ATP + H2O + Zn2+/out -> ADP + phosphate + Zn2+/in [Mandal 2006]
Substrates and products in Homarus americanus: ATP + H2O + Ca2+/out -> ADP + phosphate + Ca2+/in [Mandal 2006]; ATP + H2O + Cd2+/out -> ADP + phosphate + Cd2+/in [Mandal 2006]; ATP + H2O + Cu2+/out -> ADP + phosphate + Cu2+/in [Mandal 2006]
Activators (+) in Homarus americanus: stimulated by an outwardly directed proton gradient [Mandal 2006]
Inhibitors (-) in Homarus americanus: Cd2+ (competitive inhibitor) [Mandal 2006]; Cu2+ (competitive inhibitor) [Mandal 2006]; thapsigargin [Mandal 2006]; vanadate [Mandal 2006]
Ki in Homarus americanus: 0.0327 mM for Cu2+ [Mandal 2006]; 0.0681 mM for Cd2+ [Mandal 2006]
KM in Homarus americanus: 0.0148 mM for Zn2+ (pH condition outward gradient, pH = 5.0/7.0) [Mandal 2006]; 0.0323 mM for Zn2+ [Mandal 2006]; 0.03589 mM for Zn2+ (carrier transport is stimulated by the addition of 1 mM ATP) [Mandal 2006]; 0.0413 mM for Zn2+ (pH condition equal, pH = 7.0/7.0) [Mandal 2006]; 0.072 mM for Zn2+ (pH condition equal, pH = 5.0/5.0) [Mandal 2006]; 0.2288 mM for Zn2+ (pH condition inward gradient, pH = 7.0/5.0) [Mandal 2006]
Specific activity in Homarus americanus: 0.001242 µmol/min/mg [Mandal 2006]; 0.001584 µmol/min/mg (pH condition equal, pH = 7.0/7.0) [Mandal 2006]; 0.001668 µmol/min/mg (pH condition equal, pH = 5.0/5.0) [Mandal 2006]; 0.001866 µmol/min/mg (pH condition outward gradient, pH = 5.0/7.0) [Mandal 2006]; 0.001916 µmol/min/mg (carrier transport is stimulated by the addition of 1 mM ATP) [Mandal 2006]; 0.002082 µmol/min/mg (pH condition inward gradient, pH = 7.0/5.0) [Mandal 2006]
Localisation in Homarus americanus: lysosomal membrane (lysosomal membrane vesicle, LMV) [Mandal 2006]
Source tissue in Homarus americanus: hepatopancreas [Mandal 2006]
pH optimum in Homarus americanus: 7.2 (Zn2+ transport measurement at room temperature) [Mandal 2006]
Temperature optimum in Homarus americanus: 23 °C (Zn2+ transport measurement at room temperature) [Mandal 2006]
Purification in Homarus americanus: lysosomal membrane vesicles are prepared [Mandal 2006]
Natural substrates and products in Arabidopsis halleri: ATP + H2O + Cd2+[side 1] -> ADP + phosphate + Cd2+[side 2] [Mishra 2017]; ATP + H2O + Zn2+[side 1] -> ADP + phosphate + Zn2+[side 2] [Mishra 2017]
Metals and ions in Arabidopsis halleri: Cd2+ (isoform HMA4 reaches maximal ATPase activity when all internal high-affinity Cd2+ binding sites are occupied) [Mishra 2017]
Function in Arabidopsis halleri: physiological function (the protein is involved in xylem loading of zinc. Expression of P1B-ATPase HMA4 facilitates root-to-shoot zinc translocation and induces zinc uptake in a Zn2+ supply-dependent manner. Enzyme expression increases zinc excess, triggers iron deficiency in leaves and transcriptional activation of Fe-uptake systems in roots. Moreover, enzyme expression causes zinc overload of the apoplast, which may contribute to enhanced zinc sensitivity of transgenic tomato plants) [Barabasz 2012]; physiological function (isoform HMA4 is mainly responsible for xylem loading of heavy metals for root to shoot transport) [Mishra 2017]
Expression in Arabidopsis halleri: up-regulated (in roots, isoform HMA4 is up-regulated in response to deficient Zn2+. In roots the isoform HMA4 expression is enhanced only in excess of metal (either Cd2+ orZn2+)) [Mishra 2017]
Localisation in Arabidopsis halleri: plasma membrane [Mishra 2017]
Source tissue in Arabidopsis halleri: mesophyll [Mishra 2017]; root [Mishra 2017]; shoot [Mishra 2017]
Molecular weight in Arabidopsis halleri: 60000-70000 Da (gel filtration) [Mishra 2017]
Purification in Arabidopsis halleri: Zn2+ affinity column chromatography [Mishra 2017]
Natural substrates and products in Shigella sonnei: ATP + H2O + Zn2+[side 1] -> ADP + phosphate + Zn2+[side 2] [Ravishankar 2018, Longhin 2018]
Inhibitors (-) in Shigella sonnei: no inhibition at 10 mM NPE-caged ATP [Ravishankar 2018]; nanobody Nb9 (more than 50% inhibition of the ATPase activity) [Longhin 2018]
pH optimum in Shigella sonnei: 7 [Ravishankar 2018]
Temperature optimum in Shigella sonnei: 37 °C [Ravishankar 2018]
Stability in Shigella sonnei: the enzyme requires the presence of 20% (v/v) glycerol as stabilizing agent. The enzyme activity requires addition of lipids like soybean extract. [Ravishankar 2018]
Cloning in Shigella sonnei: expressed in Escherichia coli BL21(DE3) cells [Ravishankar 2018]; expression in Escherichia coli C43 [Longhin 2018]
Natural substrates and products in Streptococcus pyogenes: ATP + H2O + Cu2+/out -> ADP + phosphate + Cu2+/in [Janulczyk 1999]; ATP + H2O + Fe3+/out -> ADP + phosphate + Fe3+/in [Janulczyk 1999]; ATP + H2O + Mn2+/out -> ADP + phosphate + Mn2+/in [Janulczyk 1999]; ATP + H2O + Zn2+/out -> ADP + phosphate + Zn2+/in [Janulczyk 1999]
Inhibitors (-) in Streptococcus pyogenes: Cu2+ (competes with Zn2+ for the binding site) [Janulczyk 1999]
Localisation in Streptococcus pyogenes: cell surface (lipoprotein, detected by antibodies) [Janulczyk 1999]
Subunits in Streptococcus pyogenes: ABC-transporter [Janulczyk 1999]; Lral transporter, lipoprotein, ATP-binding protein, integral membrane protein, encoded by operon mtsABC [Janulczyk 1999]
Molecular weight in Streptococcus pyogenes: 36000 Da (lipoprotein, SDS-PAGE) [Janulczyk 1999]
Cloning in Streptococcus pyogenes: mtsA gene [Janulczyk 1999]
Purification in Streptococcus pyogenes: lipoprotein MtsA [Janulczyk 1999]
Reaction and mechanism in Cupriavidus metallidurans: ATP + H2O + Zn2+[side 1] = ADP + phosphate + Zn2+[side 2] (cadmium and zinc are removed from cells by the CzcCBA efflux pump and by two soft-metal-transporting P-type ATPases, CadA and ZntA.) [Legatzki 2003]
Natural substrates and products in Cupriavidus metallidurans: ATP + H2O + Cd2+[side 1] -> ADP + phosphate + Cd2+[side 2] [Schulz 2021]
Substrates and products in Cupriavidus metallidurans: ATP + H2O + Cd2+/in -> ADP + phosphate + Cd2+/out [Legatzki 2003]; ATP + H2O + Zn2+/in -> ADP + phosphate + Zn2+/out [Legatzki 2003]
Function in Cupriavidus metallidurans: physiological function (the enzyme (ZntA) is responsible for removal of surplus cytoplasmic zinc ions, thereby providing defense against toxic zinc concentrations. Rmet_3456 (ZntR) binds specifically to the zntAp promoter and is the main regulator of zntA expression) [Schulz 2021]
Variants in Cupriavidus metallidurans: in the plasmid-free strain AE104, single gene deletions of cadA or zntA have only a moderate effect on cadmium and zinc resistance, but zinc resistance decreases 6fold and cadmium resistance decreases 350fold in double deletion strains. [Legatzki 2003]
Cloning in Cupriavidus metallidurans: The cadA and zntA genes are located on the bacterial chromosome. Expression of zntA in Escherichia coli predominantly mediated resistance to zinc, and expression of cadA predominantly mediated resistance to cadmium. [Legatzki 2003]
Natural substrates and products in Dictyostelium discoideum: ATP + H2O + Zn2+[side 1] -> ADP + phosphate + Zn2+[side 2] [Barisch 2018]
Localisation in Dictyostelium discoideum: endosome (isoform ZntB is the main Zn2+ transporter of the endosome) [Barisch 2018]; Golgi apparatus [Barisch 2018]; lysosome (isoform ZntB is the main Zn2+ transporter of the lysosome) [Barisch 2018]; vacuole (isoform ZntA is the main Zn2+ transporter of the contractile vacuole) [Barisch 2018]
Natural substrates and products in Geobacillus stearothermophilus: ATP + H2O + Cd2+/in -> ADP + phosphate + Cd2+/out [Perez 2006]; ATP + H2O + Pb2+/in -> ADP + phosphate + Pb2+/out [Perez 2006]; ATP + H2O + Zn2+/in -> ADP + phosphate + Zn2+/out [Perez 2006]
Localisation in Geobacillus stearothermophilus: membrane [Perez 2006]
Cloning in Geobacillus stearothermophilus: the PCR-amplified cadA gene from Geobacillus stearothermophilus is cloned into the expression vector pBAD-TOPO [Perez 2006]
Substrates and products in Thermus thermophilus: ATP + H2O + Zn2+/in -> ADP + phosphate + Zn2+/out [Schurig-Briccio 2012]
Metals and ions in Thermus thermophilus: Cd2+ (the putative Zn2+/Cd2+-ATPase is truncated at the N-terminus and is activated in vitro by copper but not by zinc or cadmium. When expressed in Escherichia coli, however, the putative enzyme can be isolated as a full-length protein and the ATPase activity is increased by the addition of Zn2+ and Cd2+ as well as by Cu2+) [Schurig-Briccio 2012]; Cu2+ (the putative Zn2+/Cd2+-ATPase is truncated at the N-terminus and is activated in vitro by copper but not by zinc or cadmium. When expressed in Escherichia coli, however, the putative enzyme can be isolated as a full-length protein and the ATPase activity is increased by the addition of Zn2+ and Cd2+ as well as by Cu2+) [Schurig-Briccio 2012]; Zn2+ (the putative Zn2+/Cd2+-ATPase is truncated at the N-terminus and is activated in vitro by copper but not by zinc or cadmium. When expressed in Escherichia coli, however, the putative enzyme can be isolated as a full-length protein and the ATPase activity is increased by the addition of Zn2+ and Cd2+ as well as by Cu2+) [Schurig-Briccio 2012]
Cloning in Thermus thermophilus: expressed in Escherichia coli C43 (DE3) cells [Schurig-Briccio 2012]
Purification in Thermus thermophilus: Talon resin column chromatography [Schurig-Briccio 2012]
Function in Oryza sativa: malfunction (hma2 mutants have a significantly lower translocation ratio of Cd2+ and Zn2+ than the wild type enzyme) [Satoh-Nagasawa 2012]; physiological function (HMA2 is not responsible for the uptake of heavy metals but is a major transporter of zinc and cadmium from roots to shoots) [Satoh-Nagasawa 2012]
Expression in Oryza sativa: there is no significant difference in HMA2 expression after Cd2+ or Zn2+ treatment [Satoh-Nagasawa 2012]
Localisation in Oryza sativa: plasma membrane [Satoh-Nagasawa 2012]
Source tissue in Oryza sativa: root [Satoh-Nagasawa 2012]; shoot [Satoh-Nagasawa 2012]
Natural substrates and products in Mus musculus: ATP + H2O + Zn2+[side 1] -> ADP + phosphate + Zn2+[side 2] [Lee 2017]
Function in Mus musculus: malfunction (enzyme deletion is associated with cytoplasmic Zn2+ accumulation, loss of secretory function and lactation failure. Enzyme deletion results in Zn2+-mediated degradation of phosphatase and tensin homolog, which impairs intercellular junction formation, prolactin receptor trafficking, and alveolar lumen development) [Lee 2017]; physiological function (the enzyme is critical for appropriate mammary gland architecture. The interaction of the enzyme with V-ATPase critically mediates polarity establishment, alveolar development, and secretory function in the lactating mammary gland. The enzyme is required for the formation of acidified vesicles and secretion in mammary epithelial cells) [Lee 2017]
Localisation in Mus musculus: vesicle [Lee 2017]
Source tissue in Mus musculus: HC-11 cell [Lee 2017]; mammary gland [Lee 2017]
Natural substrates and products in Salmonella enterica subsp. enterica serovar Typhimurium: ATP + H2O + Cd2+/in -> ADP + phosphate + Cd2+/out [Perez 2006]; ATP + H2O + Pb2+/in -> ADP + phosphate + Pb2+/out [Perez 2006]; ATP + H2O + Zn2+/in -> ADP + phosphate + Zn2+/out [Perez 2006]
Localisation in Salmonella enterica subsp. enterica serovar Typhimurium: membrane [Perez 2006]
Natural substrates and products in Triticum aestivum: ATP + H2O + Cd2+[side 1] -> ADP + phosphate + Cd2+[side 2] [Qiao 2018]; ATP + H2O + Zn2+[side 1] -> ADP + phosphate + Zn2+[side 2] [Qiao 2018]
Function in Triticum aestivum: physiological function (wheat heavy metal ATPase 2 can transport Zn2+ and Cd2+ across membranes and improves Zn2+ and Cd2+ tolerance in transgenic Arabidopsis thaliana) [Qiao 2018]
Localisation in Triticum aestivum: plasma membrane [Qiao 2018]
Cloning in Triticum aestivum: expressed in Arabidopsis thaliana roots and shoots [Qiao 2018]
Natural substrates and products in Klebsiella pneumoniae: ATP + H2O + Zn2+[side 1] -> ADP + phosphate + Zn2+[side 2] [Maunders 2022]
Function in Klebsiella pneumoniae: malfunction (deletion of zntA renders Klebsiella pneumoniae AJ218 highly susceptible to exogenous zinc stress and manifests as an impaired growth phenotype and increased cellular accumulation of the metal. Loss of zntA also increases sensitivity to cadmium stress, indicating a role for this efflux pathway in cadmium resistance. Disruption of zinc homeostasis in the Klebsiella pneumoniae AJ218 DzntA strain also impacts manganese and iron homeostasis and is associated with increased production of biofilm) [Maunders 2022]; physiological function (critical role of ZntA in zinc tolerance) [Maunders 2022]
Expression in Klebsiella pneumoniae: up-regulated (upregulated in response to cellular zinc stress) [Maunders 2022]
Substrates and products in Rattus norvegicus: ATP + H2O + Zn2+/in -> ADP + phosphate + Zn2+/out [Oestreicher 1989]
KM in Rattus norvegicus: 0.024 mM for Zn2+ [Oestreicher 1989]
Localisation in Rattus norvegicus: basolateral plasma membrane [Oestreicher 1989]
Source tissue in Rattus norvegicus: small intestine [Oestreicher 1989]
Function in Nostoc punctiforme: physiological function (disruption of transporter NpunR4017 results in a significant increase in zinc accumulation up to 24% greater than the wild-type, while cells overexpressing NpunR4107 accumulate 22% less than the wild-type. Accumulation of Zn2+ in ZntA-defective Escherichia coli overexpressing NpunR4017 is reduced by up to 21%) [Hudek 2015]
Expression in Nostoc punctiforme: up-regulated (treatment with 18 microM of zinc for 1 h, increases NpunR4017 mRNA levels by up to 1300% above basal levels) [Hudek 2015]

Enzyme: EC 7.2.2.12: P-type Zn2+ transporter.
Names used in Arabidopsis thaliana: AtHMA4 [Verret 2004, Mills 2005]; HMA2 [Eren 2004, Eren 2007, Eren 2006, Wong 2009]; Zn(2+)-ATPase [Eren 2007]; Zn2+ transporting P1B-type ATPase [Eren 2007]; Zn2+-ATPase [Eren 2006]; the enzyme is a member of the P1B subfamily of the ATPases [Wong 2009]; Zn/Cd-transporting ATPase [Wong 2009]; HMA1 [Kim 2009]; HMA1 is a member of the heavy metal-transporting ATPase family [Kim 2009]; HMA4 [Siemianowski 2011, Lekeux 2019]; P1B-type ATPase [Siemianowski 2011]; P1B ATPase heavy metal ATPase 4 [Lekeux 2019]
Protein in Noccaea caerulescens: studied in [Parameswaran 2007]; hma4 (Q70LF4) (ecotype Ganges) [Leitenmaier 2011]; ecotype Ganges, formerly called Thlaspi caerulescens [Mishra 2017]
Names used in Noccaea caerulescens: CPx-type Cd/Zn-ATPase [Parameswaran 2007]; P1B type ATPase [Parameswaran 2007]; TcHMA4 [Parameswaran 2007]; Cd/Zn transporting ATPase [Leitenmaier 2011, Mishra 2017]; HMA4 [Leitenmaier 2011]; HMA4 (isoform) [Mishra 2017]
Protein in Homarus americanus: studied in [Mandal 2006]
Names used in Homarus americanus: P-type ATPase [Mandal 2006]; SERCA-like ATPase (SERCA, ER Sarco-Endoplasmic Reticulum Calcium ATPase) [Mandal 2006]
Protein in Arabidopsis halleri: HMA4 (Q2I7E8) [Barabasz 2012]; formerly called Cardaminopsis halleri [Mishra 2017]
Names used in Arabidopsis halleri: HMA4 [Barabasz 2012]; P1B-ATPase [Barabasz 2012]; Cd/Zn transporting ATPase [Mishra 2017]; HMA4 (isoform) [Mishra 2017]
Protein in Shigella sonnei: zntA (Q3YW59) [Ravishankar 2018, Longhin 2018]
Names used in Shigella sonnei: Zn2+ ATPase [Ravishankar 2018]; Zn2+-transporting type-I ATPase [Ravishankar 2018]; ZntA [Ravishankar 2018, Longhin 2018]; zinc-transporting PIB-ATPase [Longhin 2018]
Protein in Streptococcus pyogenes: studied in [Janulczyk 1999]
Protein in Cupriavidus metallidurans: studied in [Legatzki 2003]; zntA (Q1LEH0) [Schulz 2021]
Names used in Cupriavidus metallidurans: zinc-exporting P-type ATPase [Schulz 2021]; ZntA [Schulz 2021]
Protein in Dictyostelium discoideum: studied in [Barisch 2018]
Names used in Dictyostelium discoideum: zinc transporter [Barisch 2018]; ZnT [Barisch 2018]; ZntA (isoform) [Barisch 2018]; ZntB (isoform) [Barisch 2018]
Protein in Geobacillus stearothermophilus: Salmonella enterica serovar typhimurium cells expressing the cadA gene of Geobacillus stearothermophilus [Perez 2006]
Names used in Geobacillus stearothermophilus: CadA [Perez 2006]; P-type ATPase [Perez 2006]; ZntA [Perez 2006]
Protein in Thermus thermophilus: studied in [Schurig-Briccio 2012]
Names used in Thermus thermophilus: zinc-cadmium transporter [Schurig-Briccio 2012]; Zn2+/Cd2+-ATPase [Schurig-Briccio 2012]
Protein in Oryza sativa: HMA2 (E7EC32) [Satoh-Nagasawa 2012]
Names used in Oryza sativa: heavy metal ATPase 2 [Satoh-Nagasawa 2012]; HMA2 [Satoh-Nagasawa 2012]
Protein in Mus musculus: studied in [Lee 2017]
Names used in Mus musculus: zinc transporter 2 [Lee 2017]; ZnT2 [Lee 2017]
Protein in Salmonella enterica subsp. enterica serovar Typhimurium: studied in [Perez 2006]
Names used in Salmonella enterica subsp. enterica serovar Typhimurium: CadA [Perez 2006]; P-type ATPase [Perez 2006]; ZntA [Perez 2006]
Protein in Triticum aestivum: studied in [Qiao 2018]
Names used in Triticum aestivum: heavy metal ATPase 2 [Qiao 2018]; HMA2 [Qiao 2018]
Protein in Klebsiella pneumoniae: studied in [Maunders 2022]
Names used in Klebsiella pneumoniae: P-type ATPase ZntA [Maunders 2022]
Protein in Rattus norvegicus: studied in [Oestreicher 1989]
Protein in Nostoc punctiforme: Npun_R4017 (B2J6J1) [Hudek 2015]
Names used in Nostoc punctiforme: NpunR4017 [Hudek 2015]

References:
[Janulczyk 1999] Janulczyk, R.; Pallon, J.; Bjorck, L. Identification and characterization of a Streptococcus pyogenes ABC transporter with multiple specificity for metal cations (1999), Mol. Microbiol., 34, 596-606.
[Oestreicher 1989] Oestreicher, P.; Cousins, R.J. Zinc uptake by basolateral membrane vesicles from rat small intestine (1989), J. Nutr., 199, 639-646.
[Legatzki 2003] Legatzki, A.; Grass, G.; Anton, A.; Rensing, C.; Nies, D.H. Interplay of the Czc system and two P-type ATPases in conferring metal resistance to Ralstonia metallidurans (2003), J. Bacteriol., 185, 4354-4361.
[Hussain 2004] Hussain, D.; Haydon, M.J.; Wang, Y.; Wong, E.; Sherson, S.M.; Young, J.; Camakaris, J.; Harper, J.F.; Cobbett, C.S. P-type ATPase heavy metal transporters with roles in essential zinc homeostasis in Arabidopsis (2004), Plant Cell, 16, 1327-1339.
[Verret 2004] Verret, F.; Gravot, A.; Auroy, P.; Leonhardt, N.; David, P.; Nussaume, L.; Vavasseur, A.; Richaud, P. Overexpression of AtHMA4 enhances root-to-shoot translocation of zinc and cadmium and plant metal tolerance (2004), FEBS Lett., 576, 306-312.
[Mills 2005] Mills, R.F.; Francini, A.; Ferreira da Rocha, P.S.; Baccarini, P.J.; Aylett, M.; Krijger, G.C.; Williams, L.E. The plant P1B-type ATPase AtHMA4 transports Zn and Cd and plays a role in detoxification of transition metals supplied at elevated levels (2005), FEBS Lett., 579, 783-791.
[Eren 2004] Eren, E.; Argueello, J.M. Arabidopsis HMA2, a divalent heavy metal-transporting PIB-type ATPase, is involved in cytoplasmic Zn2+ homeostasis (2004), Plant Physiol., 136, 3712-3723.
[Parameswaran 2007] Parameswaran, A.; Leitenmaier, B.; Yang, M.; Kroneck, P.M.; Welte, W.; Lutz, G.; Papoyan, A.; Kochian, L.V.; Kuepper, H. A native Zn/Cd pumping P1B ATPase from natural overexpression in a hyperaccumulator plant (2007), Biochem. Biophys. Res. Commun., 363, 51-56.
[Eren 2007] Eren, E.; Gonzalez-Guerrero, M.; Kaufman, B.M.; Argueello, J.M. Novel Zn2+ coordination by the regulatory N-terminus metal binding domain of Arabidopsis thaliana Zn(2+)-ATPase HMA2 (2007), Biochemistry, 46, 7754-7764.
[Perez 2006] Perez, J.M.; Pradenas, G.A.; Navarro, C.A.; Henriquez, D.R.; Pichuantes, S.E.; Vasquez, C.C. Geobacillus stearothermophilus LV cadA gene mediates resistance to cadmium, lead and zinc in zntA mutants of Salmonella enterica serovar Typhimurium (2006), Biol. Res., 39, 661-668.
[Eren 2006] Eren, E.; Kennedy, D.C.; Maroney, M.J.; Argueello, J.M. A novel regulatory metal binding domain is present in the C terminus of Arabidopsis Zn2+-ATPase HMA2 (2006), J. Biol. Chem., 281, 33881-33891.
[Mandal 2006] Mandal, P.K.; Mandal, A.; Ahearn, G.A. 65Zn2+ transport by lobster hepatopancreatic lysosomal membrane vesicles (2006), J. Exp. Zool., 305A, 203-214.
[Wong 2009] Wong, C.K.; Cobbett, C.S. HMA P-type ATPases are the major mechanism for root-to-shoot Cd translocation in Arabidopsis thaliana (2009), New Phytol., 181, 71-78.
[Kim 2009] Kim, Y.Y.; Choi, H.; Segami, S.; Cho, H.T.; Martinoia, E.; Maeshima, M.; Lee, Y. AtHMA1 contributes to the detoxification of excess Zn(II) in Arabidopsis (2009), Plant J., 58, 737-753.
[Leitenmaier 2011] Leitenmaier, B.; Witt, A.; Witzke, A.; Stemke, A.; Meyer-Klaucke, W.; Kroneck, P.M.; Kuepper, H. Biochemical and biophysical characterisation yields insights into the mechanism of a Cd/Zn transporting ATPase purified from the hyperaccumulator plant Thlaspi caerulescens (2011), Biochim. Biophys. Acta, 1808, 2591-2599.
[Schurig-Briccio 2012] Schurig-Briccio, L.A.; Gennis, R.B. Characterization of the PIB-type ATPases present in Thermus thermophilus (2012), J. Bacteriol., 194, 4107-4113.
[Barabasz 2012] Barabasz, A.; Wilkowska, A.; Ruszczynska, A.; Bulska, E.; Hanikenne, M.; Czarny, M.; Kraemer, U.; Antosiewicz, D.M. Metal response of transgenic tomato plants expressing P1B-ATPase (2012), Physiol. Plant., 145, 315-331.
[Siemianowski 2011] Siemianowski, O.; Mills, R.F.; Williams, L.E.; Antosiewicz, D.M. Expression of the P1B-type ATPase AtHMA4 in tobacco modifies Zn and Cd root to shoot partitioning and metal tolerance (2011), Plant Biotechnol. J., 9, 64-74.
[Satoh-Nagasawa 2012] Satoh-Nagasawa, N.; Mori, M.; Nakazawa, N.; Kawamoto, T.; Nagato, Y.; Sakurai, K.; Takahashi, H.; Watanabe, A.; Akagi, H. Mutations in rice (Oryza sativa) heavy metal ATPase 2 (OsHMA2) restrict the translocation of zinc and cadmium (2012), Plant Cell Physiol., 53, 213-224.
[Hudek 2015] Hudek, L.; Braeu, L.; Michalczyk, A.A.; Neilan, B.A.; Meeks, J.C.; Ackland, M.L. The ZntA-like NpunR4017 plays a key role in maintaining homeostatic levels of zinc in Nostoc punctiforme (2015), Appl. Microbiol. Biotechnol., 99, 10559-10574.
[Ravishankar 2018] Ravishankar, H.; Barth, A.; Andersson, M. Probing the activity of a recombinant Zn2+-transporting P-type ATPase (2018), Biopolymers, 109, e23087 .
[Mishra 2017] Mishra, S.; Mishra, A.; Küpper, H. Protein biochemistry and expression regulation of cadmium/zinc pumping ATPases in the hyperaccumulator plants Arabidopsis halleri and Noccaea caerulescens (2017), Front. Plant Sci., 8, 835 .
[Lee 2017] Lee, S.; Rivera, O.; Kelleher, S. Zinc transporter 2 interacts with vacuolar ATPase and is required for polarization, vesicle acidification, and secretion in mammary epithelial cells (2017), J. Biol. Chem., 292, 21598-21613 .
[Barisch 2018] Barisch, C.; Kalinina, V.; Lefrancois, L.H.; Appiah, J.; Lopez-Jimenez, A.T.; Soldati, T. Localization of all four ZnT zinc transporters in Dictyostelium and impact of ZntA and ZntB knockout on bacteria killing (2018), J. Cell Sci., 131, 222000 .
[Lekeux 2019] Lekeux, G.; Crowet, J.M.; Nouet, C.; Joris, M.; Jadoul, A.; Bosman, B.; Carnol, M.; Motte, P.; Lins, L.; Galleni, M.; Hanikenne, M. Homology modeling and in vivo functional characterization of the zinc permeation pathway in a heavy metal P-type ATPase (2019), J. Exp. Bot., 70, 329-341 .
[Qiao 2018] Qiao, K.; Gong, L.; Tian, Y.; Wang, H.; Chai, T. The metal-binding domain of wheat heavy metal ATPase 2 (TaHMA2) is involved in zinc/cadmium tolerance and translocation in Arabidopsis (2018), Plant Cell Rep., 37, 1343-1352 .
[Longhin 2018] Longhin, E.; Gronberg, C.; Hu, Q.; Duelli, A.S.; Andersen, K.R.; Laursen, N.S.; Gourdon, P. Isolation and characterization of nanobodies against a zinc-transporting P-type ATPase (2018), Antibodies (Basel), 7, 39.
[Schulz 2021] Schulz, V.; Schmidt-Vogler, C.; Strohmeyer, P.; Weber, S.; Kleemann, D.; Nies, D.; Herzberg, M. Behind the shield of Czc ZntR controls expression of the gene for the zinc-exporting P-type ATPase ZntA in cupriavidus metallidurans (2021), J. Bacteriol., 203, e00052-21.
[Maunders 2022] Maunders, E.A.; Ganio, K.; Hayes, A.J.; Neville, S.L.; Davies, M.R.; Strugnell, R.A.; McDevitt, C.A.; Tan, A. The role of ZntA in Klebsiella pneumoniae zinc homeostasis (2022), Microbiol. Spectr., 10, e0177321.